Clopidogrel
organism not stated, Comparative Toxicogenomics Database, MeSH D000077144

Interactions in context:
- CYP3A4 protein results in increased metabolism of Clopidogrel (PMID 17261397, 18440347)
- MPO protein results in increased degradation of Clopidogrel (PMID 22651985)
